NACAP1: innate immunity interactions
Curated in InnateDB. Organism: Homo sapiens.

- Complex of 6 interactors (physical association). anti tag coimmunoprecipitation, epithelial cell, embryonic kidney cell line, PMID 21903422